Left side:
- 2-all-trans-decaprenylphenol: CHEBI:84511; formula C56H86O, charge 0; SMILES CC(C)=CCC/C(C)=C/CC/C(C)=C/CC/C(C)=C/CC/C(C)=C/CC/C(C)=C/CC/C(C)=C/CC/C(C)=C/CC/C(C)=C/CC/C(C)=C/Cc1ccccc1O
- NADPH [NADPH(4−)]: CHEBI:57783; formula C21H26N7O17P3, charge -4; SMILES NC(=O)C1=CN([C@@H]2O[C@H](COP(=O)([O-])OP(=O)([O-])OC[C@H]3O[C@@H](n4cnc5c(N)ncnc54)[C@H](OP(=O)([O-])[O-])[C@@H]3O)[C@@H](O)[C@H]2O)C=CC1
- O2 [dioxygen]: CHEBI:15379; formula O2, charge 0; SMILES O=O
- H(+) [hydron]: CHEBI:15378; formula H, charge 1; SMILES [H+]
Right side:
- 3-(all-trans-decaprenyl)benzene-1,2-diol: CHEBI:84518; formula C56H86O2, charge 0; SMILES CC(C)=CCC/C(C)=C/CC/C(C)=C/CC/C(C)=C/CC/C(C)=C/CC/C(C)=C/CC/C(C)=C/CC/C(C)=C/CC/C(C)=C/CC/C(C)=C/Cc1cccc(O)c1O
- NADP(+) [NADP(3−)]: CHEBI:58349; formula C21H25N7O17P3, charge -3; SMILES NC(=O)c1ccc[n+]([C@@H]2O[C@H](COP(=O)([O-])OP(=O)([O-])OC[C@H]3O[C@@H](n4cnc5c(N)ncnc54)[C@H](OP(=O)([O-])[O-])[C@@H]3O)[C@@H](O)[C@H]2O)c1
- H2O [water]: CHEBI:15377; formula H2O, charge 0; SMILES O
Reaction SMILES (left to right): CC(C)=CCC/C(C)=C/CC/C(C)=C/CC/C(C)=C/CC/C(C)=C/CC/C(C)=C/CC/C(C)=C/CC/C(C)=C/CC/C(C)=C/CC/C(C)=C/CC1=CC=CC=C1O.NC(=O)C1=CN([C@@H]2O[C@H](COP(=O)([O-])OP(=O)([O-])OC[C@H]3O[C@@H](N4C=NC5=C4N=CN=C5N)[C@H](OP(=O)([O-])[O-])[C@@H]3O)[C@@H](O)[C@H]2O)C=CC1.O=O.[H+]>>CC(C)=CCC/C(C)=C/CC/C(C)=C/CC/C(C)=C/CC/C(C)=C/CC/C(C)=C/CC/C(C)=C/CC/C(C)=C/CC/C(C)=C/CC/C(C)=C/CC1=CC=CC(O)=C1O.NC(=O)C1=CC=C[N+]([C@@H]2O[C@H](COP(=O)([O-])OP(=O)([O-])OC[C@H]3O[C@@H](N4C=NC5=C4N=CN=C5N)[C@H](OP(=O)([O-])[O-])[C@@H]3O)[C@@H](O)[C@H]2O)=C1.[H]O[H]
Status: approved, chemically balanced.

Literature: PMID:23709220, PMID:27822549

These participants make up RHEA:56116: 2-all-trans-decaprenylphenol + NADPH + O2 + H(+) = 3-(all-trans-decaprenyl)benzene-1,2-diol + NADP(+) + H2O
Gene Ontology function: GO:0019168 2-polyprenylphenol 6-hydroxylase activity
Cross-references: MetaCyc RXN-9232
Specific form of: a 2-(all-trans-polyprenyl)phenol + NADPH + O2 + H(+) = a 3-(all-trans-polyprenyl)benzene-1,2-diol + NADP(+) + H2O (RHEA:55892)
